EC 1.14.19.1: stearoyl-CoA 9-desaturase (BRENDA) (part 6 of 17)
Reaction: stearoyl-CoA + 2 ferrocytochrome b5 + O2 + 2 H+ = oleoyl-CoA + 2 ferricytochrome b5 + 2 H2O

Inhibitors (-) (continued):
- [2-[4-(benzyloxy)phenyl]-1H-benzimidazol-5-yl][2-(trifluoromethyl)phenyl]methanol; Rattus norvegicus [Matter 2013]
- [2-[4-(benzyloxy)phenyl]-1H-benzimidazol-5-yl][2-(trifluoromethyl)phenyl]methanone; Rattus norvegicus [Matter 2013]
- [2-methoxy-4-([5-[3-(trifluoromethyl)benzyl]-1,3-thiazol-2-yl]carbamoyl)phenoxy]acetic acid; Homo sapiens, Mus musculus [Uto 2009a]
- [2-methoxy-5-([5-[3-(trifluoromethyl)benzyl]-1,3-thiazol-2-yl]carbamoyl)phenoxy]acetic acid; Homo sapiens, Mus musculus [Uto 2009a]
- [3-(2-[4-[2-(trifluoromethyl)phenoxy]piperidin-1-yl]-1,3-thiazol-5-yl)-1,2,4-oxadiazol-5-yl]methanol; Homo sapiens, Rattus norvegicus [Liu 2009, Ramtohul 2010, Ramtohul 2011, Yang 2014]
- [3-(2-[4-[2-(trifluoromethyl)phenoxy]piperidin-1-yl]-1,3-thiazol-5-yl)-1,2,4-oxadiazol-5-yl]methanol (EC50 value is 62 nM. SCD-1 inhibition with the inhibitor increases susceptibility of hepatitis C virus RNA to exogenously added nucleases in digitonin permeabilized cells. Low dose treatment with the inhibitor decreases the number of membranous webs and alters their structure while having no effect on lipid droplets in Huh7-SGR cells); Homo sapiens [Lyn 2014]
- [3-(5-[4-[2-(trifluoromethyl)phenoxy]piperidin-1-yl]-1,3,4-thiadiazol-2-yl)-1H-1,2,4-triazol-1-yl]acetic acid; Homo sapiens, Rattus norvegicus [Liu 2009]
- [4-(5-benzoyl-1H-benzimidazol-2-yl)phenyl][2-(trifluoromethyl)phenyl]methanone; Rattus norvegicus [Matter 2013]
- [5-(2-[3-[2-bromo-5-(trifluoromethyl)phenoxy]propoxy]-1,3-thiazol-5-yl)-2H-tetrazol-2-yl]acetic acid; Homo sapiens, Rattus norvegicus [Liu 2009]
- [5-(4-[4-[2-(trifluoromethyl)phenoxy]piperidin-1-yl]phenyl)-1,3,4-oxadiazol-2-yl]methanol; Homo sapiens, Rattus norvegicus [Dobrzyn 2008b, Liu 2009]
- [5-(5-[4-[2-(trifluoromethyl)phenoxy]piperidin-1-yl]-1,3,4-thiadiazol-2-yl)-1H-tetrazol-1-yl]acetic acid; Homo sapiens, Rattus norvegicus [Liu 2009]
- [5-(6-[3-[2-(trifluoromethyl)phenoxy]azetidin-1-yl]pyridazin-3-yl)-1,3,4-oxadiazol-2-yl]methanol; Homo sapiens, Rattus norvegicus [Isabel 2011]
- [5-(6-[4-[2-(trifluoromethyl)phenoxy]piperidin-1-yl]pyridazin-3-yl)-1,3,4-oxadiazol-2-yl]methanol; Homo sapiens, Rattus norvegicus [Liu 2009]
- [5-(6-[4-[2-(trifluoromethyl)phenoxy]piperidin-1-yl]pyridazin-3-yl)-1,3,4-thiadiazol-2-yl]acetic acid; Homo sapiens, Rattus norvegicus [Liu 2009]
- [5-[2-([(2S)-3-[2-bromo-5-(trifluoromethoxy)phenoxy]-2-methylpropyl]oxy)-1,3-thiazol-5-yl]-2H-tetrazol-2-yl]acetic acid; Homo sapiens, Rattus norvegicus [Liu 2009]
- [5-[6-(benzyloxy)pyridazin-3-yl]-3,4,5,6-tetrahydropyrrolo[3,4-c]pyrrol-2(1H)-yl][2-(trifluoromethyl)phenyl]methanone; Rattus norvegicus [Matter 2013]
- [[3-(3,4-dichlorobenzyl)-4-oxo-3,4-dihydroquinazolin-6-yl]amino](oxo)acetic acid; Homo sapiens, Rattus norvegicus [Koltun 2009b]
- A939572 (an SCD inhibitor, pharmacological inhibition of SCD1 by A939572 suppresses selfrenewal, migration, invasion and sorafenib resistance of hepatocellular carcinoma cells); Homo sapiens [Ma 2017]
- A939572 (i.e. 4-(2-chlorophenoxy)-N-(3-(3-methylcarbamoyl)phenyl)piperidine-1-carboxamide); Homo sapiens [Takahashi 2013]
- adrenaline; Gallus gallus [Sreekrishna 1980]
- azide; Rattus norvegicus, Gallus gallus [Oshino 1971, Joshi 1981, Prasad 1979]
- azide (at high concentrations); Psychrobacter urativorans [Foot 1983]
- benzyl [3-(2,4-dichlorobenzyl)-4-oxo-3,4-dihydroquinazolin-6-yl]carbamate; Homo sapiens, Rattus norvegicus [Koltun 2009b]
- benzyl [3-(3,4-dichlorobenzyl)-4-oxo-3,4-dihydroquinazolin-6-yl]carbamate; Homo sapiens, Rattus norvegicus [Koltun 2009b]
- benzyl [3-(3,4-dimethylbenzyl)-4-oxo-3,4-dihydroquinazolin-6-yl]carbamate; Homo sapiens, Rattus norvegicus [Koltun 2009b]
- benzyl [3-(3-chloro-4-fluorobenzyl)-4-oxo-3,4-dihydroquinazolin-6-yl]carbamate; Homo sapiens, Rattus norvegicus [Koltun 2009b]
- benzyl [3-(4-chlorobenzyl)-4-oxo-3,4-dihydroquinazolin-6-yl]carbamate; Homo sapiens, Rattus norvegicus [Koltun 2009b]
- benzyl [3-[(3,4-dichlorobenzyl)carbamoyl]-4-(pyridin-3-yloxy)phenyl]carbamate; Homo sapiens, Rattus norvegicus [Koltun 2009b]
- bis(salicylidene)-1,3-propanediamine; Helianthus annuus [Griffiths 1998]
- BVT168149 (a property compound of Biovitrum); Rattus norvegicus [Su 2010]
- Cay10566 (i.e. Cay105); Homo sapiens [Chen 2016]
- CGX0168; Homo sapiens [Yee 2008]
- CGX0290; Homo sapiens [Yee 2008]
- cis-10,trans-12-conjugated linoleic acid; Homo sapiens [Peter 2008]
- cis-9,trans-11 conjugated linoleic acid; Mus musculus [Li 2009b]
- cis-9-octadecenoyl-CoA (competitive, up to 50% decrease in reaction rate); Gallus gallus [Awad 2004b]
- CN-; Mycolicibacterium phlei, Rattus norvegicus, Gallus gallus, Sus scrofa [Fulco 1964, Oshino 1971, Joshi 1981, Prasad 1979, Ghesquier 1983]
- CN- (44% inhibition at 1 mM); Fusarium oxysporum [Wilson 1978]
- CN- (at high concentrations); Rattus norvegicus, Psychrobacter urativorans [Strittmatter 1978, Foot 1983]
- CN- (complete and reversible inhibition at 0.5 mM); Rattus norvegicus [Strittmatter 1974]
- CN- (sensitive); Helianthus annuus [Griffiths 1998]
- CP-24879 (9% inhibition at 0.01 mM); Homo sapiens [Issandou 2009]
- Cu+ (strong, complete inhibition at 0.1 mM); Mycolicibacterium phlei [Fulco 1964]
- Cu2+ (and its acid chelates); Gallus gallus [Joshi 1981]
- Cu2+ (and its complexes of tyrosine, histidine and lysine, act as superoxide scavengers, inhibition at low concentrations); Gallus gallus [Sreekrishna 1980]
- CVT-11,563; Homo sapiens, Rattus norvegicus [Koltun 2009c]
- CVT-11127 (specific small molecule inhibitor); Homo sapiens [Nashed 2012]
- cycloheximide; Gallus gallus [Jeffcoat 1977b]
- cyclosporin A; Homo sapiens [Lausada 2009]
- cytochrome c; Rattus norvegicus [Reh 2008]
- cytochrome c (32% inhibition at 0.01 mM); Fusarium oxysporum [Wilson 1978]
- cytochrome c (very low inhibitor concentrations of 10 mM lead to an almost complete inhibition of the SCD benzamidoxime reductase activity of porcine adipose tissue microsome); Sus scrofa [Reh 2008]
- decanoyl-CoA (also copper complexes of tyrosine, histidine and lysine); Gallus gallus [Sreekrishna 1980]
- decanoyl-CoA (competitive inhibition of enzyme activity greater than 95% at 0.002 mM); Gallus gallus [Prasad 1979]
- decanoyl-CoA (competitive inhibitor); Gallus gallus [Joshi 1981]
- dihydrolipoic acid; Mycolicibacterium phlei [Fulco 1964]
- dodecanoyl-CoA (competitive inhibition of enzyme activity greater than 90% at 0.002 mM); Gallus gallus [Prasad 1979]
- dodecanoyl-CoA (competitive inhibitor); Gallus gallus [Joshi 1981]
- EDTA; Mycolicibacterium phlei [Fulco 1964]
- EDTA (46% inhibition at 10 mM); Fusarium oxysporum [Wilson 1978]
- EDTA (more than 95% inhibition); Bos taurus [McDonald 1973]
- ethanol (depression); Bos taurus [McDonald 1973]
- ethyl 2-[4-[2-(trifluoromethyl)phenoxy]phenyl]-1H-benzimidazole-5-carboxylate; Rattus norvegicus [Matter 2013]
- ethyl [5-(4-[4-[2-(trifluoromethyl)phenoxy]piperidin-1-yl]phenyl)-1,3,4-oxadiazol-2-yl]acetate; Homo sapiens, Rattus norvegicus [Dobrzyn 2008b]
- ethyl linoleate; Rattus norvegicus [Jeffcoat 1977b]
- ethyl palmitate; Rattus norvegicus [Jeffcoat 1977b]
- Fe2+ (76% inhibition at 10 mM); Fusarium oxysporum [Wilson 1978]
- fenretinide (i.e. N-(4-hydroxyphenyl)retinamide, a synthetic retinoid, leads to an increase in C16 and C18 dihydroceramide substrate accumulation. Fenretinide induces degradation of SCD1 in human Rretinal pigment epithelium cells); Homo sapiens [Poliakov 2017]
- glutathione (reduced, not marked); Psychrobacter urativorans [Foot 1983]
- GSK-993 (potent and orally available SCD1 inhibitor); Rattus norvegicus [Issandou 2009]
- GSK-993 (potent and orally available SCD1 inhibitor, almost complete inhibition at 0.01 mM); Homo sapiens [Issandou 2009]
- HgCl2; Rattus norvegicus [Oshino 1971]
- isoxyl; Trypanosoma brucei [Alloatti 2011]
- L-cysteine (not marked); Psychrobacter urativorans [Foot 1983]
- linoleic acid; Rattus norvegicus [Soulard 2008]
- lysophosphatidylcholine; Bos taurus [McDonald 1973]
- menadione (66% inhibition at 0.1 mM); Fusarium oxysporum [Wilson 1978]
- menadione (85% inhibition at 0.1 mM); Mycolicibacterium phlei [Fulco 1964]
- methyl (2-[4-[2-(trifluoromethyl)phenoxy]piperidin-1-yl]-1,3-thiazol-5-yl)carbamate; Homo sapiens, Rattus norvegicus [Ramtohul 2010]
- methyl 3-([2-[4-(2-chlorophenoxy)piperidin-1-yl]-2-oxoethyl]amino)pyrazine-2-carboxylate; Homo sapiens [Zhao 2007]
- methyl 8-methoxy-8-(2-octylcycloprop-1-en-1-yl)octanoate; Plasmodium falciparum [Gratraud 2009]
- methyl 9-(2-octylcycloprop-1-en-1-yl)nonanoate; Plasmodium falciparum [Gratraud 2009]
- methyl [5-(4-[4-[2-(trifluoromethyl)phenoxy]piperidin-1-yl]phenyl)-1,3,4-thiadiazol-2-yl]acetate; Homo sapiens, Rattus norvegicus [Liu 2009]
- methyl malvalate; Plasmodium falciparum [Gratraud 2009]
- methyl sterculate (inhibits the synthesis of oleic acid both with parasite lysates and infected erythrocytes, most likely by targeting SCD); Plasmodium falciparum [Gratraud 2009]
- methylene blue; Mycolicibacterium phlei [Fulco 1964]
- MF-152; Homo sapiens, Rattus norvegicus [Ramtohul 2011]
- myristoyl-CoA (inhibitory above 0.266 mM); Gallus gallus [Awad 2004b]
- N,N-dimethyl-3-[(2-oxo-2-[4-[2-(trifluoromethyl)phenoxy]piperidin-1-yl]ethyl)amino]pyridine-2-carboxamide; Homo sapiens [Zhao 2007]
- N-((1H-pyrazol-3-yl)methyl)-2-(1-(4-fluorobenzyl)-5-oxo-1H-1,2,4-triazol-4(5H)-yl)-4-methylthiazole-5-carboxamide; Homo sapiens, Mus musculus [Sun 2015]
- N-(1,3-thiazol-2-yl)-2-[4-[2-(trifluoromethyl)benzoyl]phenyl]-1H-benzimidazole-5-carboxamide; Rattus norvegicus [Matter 2013]
- N-(1,3-thiazol-2-ylmethyl)-2-[4-[2-(trifluoromethyl)benzoyl]phenyl]-1H-benzimidazole-5-carboxamide; Rattus norvegicus [Matter 2013]
- N-(2-(7-((4-chloro-3-(trifluoromethyl)benzyl)amino)-3-(4-methoxyphenyl)-2-oxoquinoxalin-1(2H)-yl)ethyl)acetamide; Homo sapiens [Lyn 2014]
- N-(2-[2-[(3,4-dichlorobenzyl)amino]-6-(4-methoxyphenyl)-7-oxopteridin-8(7H)-yl]ethyl)acetamide; Homo sapiens, Rattus norvegicus [Liu 2009]
- N-(2-[2-[(3,4-dichlorophenyl)amino]-6-(4-methoxyphenyl)-7-oxopteridin-8(7H)-yl]ethyl)acetamide; Homo sapiens, Rattus norvegicus [Koltun 2009a]
- N-(2-[2-[(3,4-dichlorophenyl)amino]-6-(4-methoxyphenyl)-7-oxopteridin-8(7H)-yl]ethyl)benzamide; Homo sapiens, Rattus norvegicus [Koltun 2009a]
- N-(2-[2-[(3,4-dichlorophenyl)amino]-6-(4-methoxyphenyl)-7-oxopteridin-8(7H)-yl]ethyl)methanesulfonamide; Homo sapiens, Rattus norvegicus [Koltun 2009a]
- N-(2-[2-[(3,4-dichlorophenyl)amino]-6-(4-methoxyphenyl)-7-oxopteridin-8(7H)-yl]ethyl)propanamide; Homo sapiens, Rattus norvegicus [Koltun 2009a]
- N-(2-[2-[(3,4-dichlorophenyl)amino]-6-(4-methoxyphenyl)-7-oxopteridin-8(7H)-yl]ethyl)thiophene-3-carboxamide; Homo sapiens, Rattus norvegicus [Koltun 2009a]
- N-(2-[2-[(3,4-dichlorophenyl)amino]-7-oxo-6-(4-pyridin-3-ylphenyl)pteridin-8(7H)-yl]ethyl)acetamide; Homo sapiens, Rattus norvegicus [Koltun 2009a]
- N-(2-[2-[(3-chloro-4-fluorophenyl)amino]-6-(4-methoxyphenyl)-7-oxopteridin-8(7H)-yl]ethyl)acetamide; Homo sapiens, Rattus norvegicus [Koltun 2009a]
- N-(2-[2-[(3-chlorophenyl)amino]-6-(4-methoxyphenyl)-7-oxopteridin-8(7H)-yl]ethyl)acetamide; Homo sapiens, Rattus norvegicus [Koltun 2009a]
- N-(2-[2-[(4-chloro-3-fluorophenyl)amino]-6-(4-methoxyphenyl)-7-oxopteridin-8(7H)-yl]ethyl)acetamide; Homo sapiens, Rattus norvegicus [Koltun 2009a]
- N-(2-[6-[(2-chlorobenzyl)amino]-2-(4-methoxyphenyl)-3-oxopyrido[2,3-b]pyrazin-4(3H)-yl]ethyl)acetamide; Homo sapiens, Rattus norvegicus [Koltun 2009a]
- N-(2-[6-[(3,4-dichlorobenzyl)amino]-2,2-dimethyl-3-oxo-2,3-dihydro-4H-1,4-benzoxazin-4-yl]ethyl)-2-hydroxyacetamide; Homo sapiens, Rattus norvegicus [Koltun 2009c]
- N-(2-[6-[(3,4-dichlorobenzyl)amino]-2-(4-methoxyphenyl)-3-oxopyrido[2,3-b]pyrazin-4(3H)-yl]ethyl)acetamide; Homo sapiens, Rattus norvegicus [Koltun 2009a]
- N-(2-[6-[(3,4-dichlorobenzyl)amino]-2-methyl-3-oxo-2,3-dihydro-4H-1,4-benzoxazin-4-yl]ethyl)-2-hydroxyacetamide; Homo sapiens, Rattus norvegicus [Koltun 2009c]
- N-(2-[6-[(3,4-dichlorobenzyl)amino]-3-oxo-2,3-dihydro-4H-1,4-benzoxazin-4-yl]ethyl)-2-hydroxyacetamide; Homo sapiens, Rattus norvegicus [Koltun 2009c]
- N-(2-[6-[(3-chloro-4-fluorobenzyl)amino]-2-(4-methoxyphenyl)-3-oxopyrido[2,3-b]pyrazin-4(3H)-yl]ethyl)acetamide; Homo sapiens, Rattus norvegicus [Koltun 2009a]
- N-(2-[6-[(3-chlorobenzyl)amino]-2-(4-methoxyphenyl)-3-oxopyrido[2,3-b]pyrazin-4(3H)-yl]ethyl)acetamide; Homo sapiens, Rattus norvegicus [Koltun 2009a]
- N-(2-[6-[(3-fluorobenzyl)amino]-2-(4-methoxyphenyl)-3-oxopyrido[2,3-b]pyrazin-4(3H)-yl]ethyl)acetamide; Homo sapiens, Rattus norvegicus [Koltun 2009a]
- N-(2-[6-[(3-methoxybenzyl)amino]-2-(4-methoxyphenyl)-3-oxopyrido[2,3-b]pyrazin-4(3H)-yl]ethyl)acetamide; Homo sapiens, Rattus norvegicus [Koltun 2009a]
- N-(2-[6-[(4-chlorobenzyl)amino]-2-(4-methoxyphenyl)-3-oxopyrido[2,3-b]pyrazin-4(3H)-yl]ethyl)acetamide; Homo sapiens, Rattus norvegicus [Koltun 2009a, Liu 2009]
- N-(2-[7-[(3,4-dichlorobenzyl)amino]-3-(4-methoxyphenyl)-2-oxopyrido[3,4-b]pyrazin-1(2H)-yl]ethyl)acetamide; Homo sapiens, Rattus norvegicus [Liu 2009]
- N-(2-[7-[(3,4-dichlorobenzyl)amino]-3-(4-methoxyphenyl)-2-oxoquinoxalin-1(2H)-yl]ethyl)acetamide; Homo sapiens, Rattus norvegicus [Koltun 2009a, Koltun 2009c]
- N-(2-[7-[(3,4-dimethylbenzyl)amino]-3-(4-methoxyphenyl)-2-oxoquinoxalin-1(2H)-yl]ethyl)acetamide; Homo sapiens, Rattus norvegicus [Koltun 2009a]
- N-(2-[7-[(4-fluoro-3-methylbenzyl)amino]-3-(4-methoxyphenyl)-2-oxoquinoxalin-1(2H)-yl]ethyl)acetamide; Homo sapiens, Rattus norvegicus [Koltun 2009a]
- N-(2-amino-2-oxoethyl)-6-(2,3-dichlorobenzyl)pyrazolo[1,5-a]pyrimidine-3-carboxamide; Homo sapiens, Rattus norvegicus [Liu 2009]
- N-(2-cyclopropyl-2-hydroxyethyl)-6-(4-[[2-(trifluoromethyl)phenyl]carbonyl]piperazin-1-yl)pyridazine-3-carboxamide; Rattus norvegicus [Li 2009a]
- N-(2-cyclopropylethyl)-2-(4-[[2-(trifluoromethyl)phenyl]carbonyl]piperazin-1-yl)-1,3-thiazole-4-carboxamide; Rattus norvegicus [Li 2009a]
- N-(2-cyclopropylethyl)-2-(4-[[2-(trifluoromethyl)phenyl]carbonyl]piperazin-1-yl)-1,3-thiazole-5-carboxamide; Rattus norvegicus, Homo sapiens [Li 2009a, Liu 2009]
- N-(2-cyclopropylethyl)-2-(4-phenoxyphenyl)-1H-benzimidazole-5-carboxamide; Rattus norvegicus [Matter 2013]
- N-(2-cyclopropylethyl)-2-[4-[2-(trifluoromethyl)phenoxy]phenyl]-1H-benzimidazole-5-carboxamide; Rattus norvegicus [Matter 2013]
- N-(2-cyclopropylethyl)-3-(4-[[2-(trifluoromethyl)phenyl]carbonyl]piperazin-1-yl)-1H-pyrazole-5-carboxamide; Homo sapiens, Rattus norvegicus [Liu 2009]
- N-(2-cyclopropylethyl)-5-(4-[[2-(trifluoromethyl)phenyl]carbonyl]piperazin-1-yl)-1,3,4-thiadiazole-2-carboxamide; Homo sapiens, Rattus norvegicus [Liu 2009]
- N-(2-cyclopropylethyl)-6-(4-[[2-(trifluoromethyl)phenyl]carbonyl]piperazin-1-yl)pyridazine-3-carboxamide; Homo sapiens, Rattus norvegicus [Liu 2009]
- N-(2-cyclopropylethyl)-6-(4-[[5-fluoro-2-(trifluoromethyl)phenyl]carbonyl]piperazin-1-yl)pyridazine-3-carboxamide; Homo sapiens, Rattus norvegicus [Liu 2009]
- N-(2-cyclopropylethyl)-6-[(1-[[2-(trifluoromethyl)phenyl]carbonyl]azetidin-3-yl)amino]pyridazine-3-carboxamide; Homo sapiens, Rattus norvegicus [Liu 2009]
- N-(2-cyclopropylethyl)-6-[4-[3-(trifluoromethyl)pyridin-2-yl]piperazin-1-yl]pyridazine-3-carboxamide; Homo sapiens, Rattus norvegicus [Liu 2009]
- N-(2-hydroxy-2-phenylethyl)-6-(4-[[2-(trifluoromethoxy)phenyl]carbonyl]piperidin-1-yl)pyridazine-3-carboxamide; Homo sapiens, Mus musculus [Uto 2010]
- N-(2-hydroxy-2-phenylethyl)-6-(4-[[2-(trifluoromethyl)phenyl]carbonyl]piperidin-1-yl)pyridazine-3-carboxamide; Homo sapiens, Mus musculus [Uto 2010]
- N-(2-hydroxy-2-phenylethyl)-6-[4-(phenylcarbonyl)piperidin-1-yl]pyridazine-3-carboxamide; Homo sapiens, Mus musculus [Uto 2010]
- N-(2-hydroxy-2-phenylethyl)-6-[4-[(2-methoxyphenyl)carbonyl]piperidin-1-yl]pyridazine-3-carboxamide; Homo sapiens, Mus musculus [Uto 2010]
- N-(2-hydroxy-2-phenylethyl)-6-[4-[(2-methylphenyl)carbonyl]piperidin-1-yl]pyridazine-3-carboxamide; Homo sapiens, Mus musculus [Uto 2010]
- N-(2-hydroxy-2-pyridin-2-ylethyl)-6-[4-[(2-methylphenyl)carbonyl]piperidin-1-yl]pyridazine-3-carboxamide; Homo sapiens, Mus musculus [Uto 2010]
- N-(2-hydroxy-2-pyridin-3-ylethyl)-6-[4-[(2-methylphenyl)carbonyl]piperidin-1-yl]pyridazine-3-carboxamide; Homo sapiens, Mus musculus [Uto 2010]
- N-(2-hydroxy-2-pyridin-4-ylethyl)-6-[4-[(2-methylphenyl)carbonyl]piperidin-1-yl]pyridazine-3-carboxamide; Homo sapiens, Mus musculus [Uto 2010]
- N-(2-hydroxy-2-thiophen-2-ylethyl)-6-[4-[(2-methylphenyl)carbonyl]piperidin-1-yl]pyridazine-3-carboxamide; Homo sapiens, Mus musculus [Uto 2010]
- N-(2-hydroxy-2-thiophen-3-ylethyl)-6-[4-[(2-methylphenyl)carbonyl]piperidin-1-yl]pyridazine-3-carboxamide; Homo sapiens, Mus musculus [Uto 2010]
- N-(2-hydroxyethyl)-3-[(2-oxo-2-[4-[2-(trifluoromethyl)phenoxy]piperidin-1-yl]ethyl)amino]pyridine-2-carboxamide; Homo sapiens [Zhao 2007]
- N-(2-phenylethyl)-4-(4-[[2-(trifluoromethyl)phenyl]carbonyl]piperazin-1-yl)benzamide; Homo sapiens, Mus musculus [Uto 2010]
- N-(2-phenylethyl)-5-(4-[[2-(trifluoromethyl)phenyl]carbonyl]piperazin-1-yl)pyridine-2-carboxamide; Homo sapiens, Mus musculus [Uto 2010]
- N-(2-phenylethyl)-6-(4-[[2-(trifluoromethyl)phenyl]carbonyl]piperazin-1-yl)pyridazine-3-carboxamide; Homo sapiens, Mus musculus, Rattus norvegicus [Uto 2010, Su 2010]
- N-(2-phenylethyl)-6-(4-[[2-(trifluoromethyl)phenyl]carbonyl]piperazin-1-yl)pyridine-3-carboxamide; Homo sapiens, Mus musculus [Uto 2010]
- N-(3-carbamoylphenyl)-4-(2-chlorophenoxy)piperidine-1-carboxamide; Homo sapiens, Mus musculus [Xin 2008]
- N-(3-methylbutyl)-2-(4-phenoxyphenyl)-1H-benzimidazole-5-carboxamide; Rattus norvegicus [Matter 2013]
- N-(3-methylbutyl)-2-[4-[2-(trifluoromethyl)benzoyl]phenyl]-1H-benzimidazole-5-carboxamide; Rattus norvegicus [Matter 2013]
- N-(3-methylbutyl)-2-[4-[2-(trifluoromethyl)phenoxy]phenyl]-1H-benzimidazole-5-carboxamide; Rattus norvegicus [Matter 2013]
- N-(3-methylbutyl)-6-(4-[[2-(trifluoromethyl)phenyl]carbonyl]piperazin-1-yl)pyridazine-3-carboxamide; Homo sapiens, Rattus norvegicus [Koltun 2009a]
- N-(3-methylbutyl)-6-[[2-(trifluoromethyl)phenyl]carbonyl]-4,5,6,7-tetrahydrofuro[2,3-c]pyridine-2-carboxamide; Homo sapiens, Rattus norvegicus [Liu 2009]
- N-(3-methylbutyl)-6-oxo-8-[[2-(trifluoromethyl)phenyl]carbonyl]-6,6a,7,8,9,10-hexahydro-5H-pyrazino[1',2':1,6]pyrazino[2,3-c]pyridazine-3-carboxamide; Homo sapiens, Rattus norvegicus [Liu 2009]
- N-(3-phenylpropyl)-2-[4-[2-(trifluoromethyl)phenoxy]phenyl]-1H-benzimidazole-5-carboxamide; Rattus norvegicus [Matter 2013]
- N-(4-carbamoyl-1,3-thiazol-2-yl)-4-(6-fluoro-2,3-dihydro-1H-indol-1-yl)piperidine-1-carboxamide; Rattus norvegicus [Yang 2013]
- N-(5-acetyl-4,5,6,7-tetrahydro[1,3]thiazolo[5,4-c]pyridin-2-yl)-4-(6-fluoro-2,3-dihydro-1H-indol-1-yl)piperidine-1-carboxamide (46% inhibition at 0.001 mM); Rattus norvegicus [Yang 2013]
- N-(5-carbamoyl-1,3-thiazol-2-yl)-4-(6-fluoro-2,3-dihydro-1H-indol-1-yl)piperidine-1-carboxamide; Rattus norvegicus [Yang 2013]
- N-(6,7-dihydro-4H-pyrano[4,3-d][1,3]thiazol-2-yl)-4-(6-fluoro-2,3-dihydro-1H-indol-1-yl)piperidine-1-carboxamide; Rattus norvegicus [Yang 2013]
- N-(cyclopentylmethyl)-6-[5-[[2-(trifluoromethyl)phenyl]carbonyl]-3,4,5,6-tetrahydropyrrolo[3,4-c]pyrrol-2(1H)-yl]pyridine-3-carboxamide; Homo sapiens, Rattus norvegicus [Liu 2009]
- N-(cyclopropylmethyl)-2-(4-phenoxyphenyl)-1H-benzimidazole-5-carboxamide; Rattus norvegicus [Matter 2013]
- N-(thiophen-2-ylmethyl)-2-[4-[2-(trifluoromethyl)benzoyl]phenyl]-1H-benzimidazole-5-carboxamide; Rattus norvegicus [Matter 2013]
- N-[(2R)-2-hydroxy-2-phenylethyl]-6-(4-[[2-(trifluoromethyl)phenyl]carbonyl]piperazin-1-yl)pyridazine-3-carboxamide; Homo sapiens, Mus musculus [Uto 2010]
- N-[(2S)-2-hydroxy-2-phenylethyl]-6-(4-[[2-(trifluoromethyl)phenyl]carbonyl]piperazin-1-yl)pyridazine-3-carboxamide; Homo sapiens, Mus musculus [Uto 2010]
- N-[(5-chlorothiophen-2-yl)methyl]-2-[4-[2-(trifluoromethyl)benzoyl]phenyl]-1H-benzimidazole-5-carboxamide; Rattus norvegicus [Matter 2013]
- N-[(5-chlorothiophen-2-yl)methyl]-2-[4-[2-(trifluoromethyl)phenoxy]phenyl]-1H-benzimidazole-5-carboxamide; Rattus norvegicus [Matter 2013]
- N-[(5-chlorothiophen-2-yl)methyl]-3-(5-[hydroxy[2-(trifluoromethyl)phenyl]methyl]-1H-benzimidazol-2-yl)benzamide; Rattus norvegicus [Matter 2013]
- N-[(6-chloropyridin-3-yl)methyl]-2-[4-[(4-fluorobenzyl)oxy]-2-oxopyridin-1(2H)-yl]-4-methyl-1,3-thiazole-5-carboxamide; Homo sapiens, Rattus norvegicus [Liu 2009]
- N-[1-[5-chloro-2-(cyclopropylmethoxy)benzyl]-5-methyl-1H-pyrazol-3-yl]-1,2,3,4-tetrahydroisoquinoline-6-carboxamide; Homo sapiens, Rattus norvegicus [Liu 2009]
- N-[2-(2-fluorophenyl)-2-hydroxyethyl]-6-[4-[(2-methylphenyl)carbonyl]piperidin-1-yl]pyridazine-3-carboxamide; Homo sapiens, Mus musculus [Uto 2010]
- N-[2-(3-fluorophenyl)-2-hydroxyethyl]-6-[4-[(2-methylphenyl)carbonyl]piperidin-1-yl]pyridazine-3-carboxamide; Homo sapiens, Mus musculus [Uto 2010]
- N-[2-(4-[[2-fluoro-5-(trifluoromethyl)phenyl]carbonyl]piperazin-1-yl)-2-oxoethyl]-5-(2-methoxyphenyl)-1H-pyrazole-3-carboxamide; Homo sapiens, Rattus norvegicus [Liu 2009]
- N-[2-(4-[[2-fluoro-5-(trifluoromethyl)phenyl]carbonyl]piperazin-1-yl)-2-oxoethyl]biphenyl-4-carboxamide; Homo sapiens, Rattus norvegicus [Liu 2009]
- N-[2-(4-fluorophenyl)-2-hydroxyethyl]-6-[4-[(2-methylphenyl)carbonyl]piperidin-1-yl]pyridazine-3-carboxamide; Homo sapiens, Mus musculus [Uto 2010]
- N-[2-(5-chlorothiophen-2-yl)ethyl]-2-(4-phenoxyphenyl)-1H-benzimidazole-5-carboxamide; Rattus norvegicus [Matter 2013]
- N-[2-[2-(4-methoxyphenyl)-3-oxo-6-([[4-(trifluoromethyl)pyridin-2-yl]methyl]amino)pyrido[2,3-b]pyrazin-4(3H)-yl]ethyl]acetamide; Homo sapiens, Rattus norvegicus [Koltun 2009a]
- N-[2-[2-(4-methoxyphenyl)-3-oxo-6-([[6-(trifluoromethyl)pyridin-2-yl]methyl]amino)pyrido[2,3-b]pyrazin-4(3H)-yl]ethyl]acetamide; Homo sapiens, Rattus norvegicus [Koltun 2009a]
- N-[2-[2-(4-methoxyphenyl)-3-oxo-6-[[3-(2,2,2-trifluoroethoxy)benzyl]amino]pyrido[2,3-b]pyrazin-4(3H)-yl]ethyl]acetamide; Homo sapiens, Rattus norvegicus [Koltun 2009a]
- N-[2-[2-(4-methoxyphenyl)-3-oxo-6-[[3-(trifluoromethyl)benzyl]amino]pyrido[2,3-b]pyrazin-4(3H)-yl]ethyl]acetamide; Homo sapiens, Rattus norvegicus [Koltun 2009a]
- N-[2-[2-(4-methoxyphenyl)-3-oxo-6-[[4-(2,2,2-trifluoroethyl)benzyl]amino]pyrido[2,3-b]pyrazin-4(3H)-yl]ethyl]acetamide; Homo sapiens, Rattus norvegicus [Koltun 2009a]
- N-[2-[2-(4-methoxyphenyl)-6-[(3-methylbenzyl)amino]-3-oxopyrido[2,3-b]pyrazin-4(3H)-yl]ethyl]acetamide; Homo sapiens, Rattus norvegicus [Koltun 2009a]
- N-[2-[2-(4-methoxyphenyl)-6-[[(5-methylisoxazol-3-yl)methyl]amino]-3-oxopyrido[2,3-b]pyrazin-4(3H)-yl]ethyl]acetamide; Homo sapiens, Rattus norvegicus [Koltun 2009a]
- N-[2-[2-oxo-3-pyridin-3-yl-7-[[3-(trifluoromethyl)benzyl]amino]quinoxalin-1(2H)-yl]ethyl]acetamide; Homo sapiens, Rattus norvegicus [Koltun 2009a]
- N-[2-[3,5-bis(trifluoromethyl)benzyl]-1,3-thiazol-5-yl]-3-(2-hydroxyethoxy)-4-methoxybenzamide; Homo sapiens, Mus musculus [Uto 2009b]
- N-[2-[3-(4-ethylphenyl)-2-oxo-7-[[3-(trifluoromethyl)benzyl]amino]quinoxalin-1(2H)-yl]ethyl]acetamide; Homo sapiens, Rattus norvegicus [Koltun 2009a]
- N-[2-[3-(4-methoxyphenyl)-2-oxo-7-([[4-(trifluoromethyl)pyridin-2-yl]methyl]amino)quinoxalin-1(2H)-yl]ethyl]acetamide; Homo sapiens, Rattus norvegicus [Koltun 2009a]
- N-[2-[3-(4-methoxyphenyl)-2-oxo-7-[[3-(trifluoromethyl)benzyl]amino]quinoxalin-1(2H)-yl]ethyl]acetamide; Homo sapiens, Rattus norvegicus [Koltun 2009a, Koltun 2009c]
- N-[2-[3-(4-methoxyphenyl)-7-[(3-methylbenzyl)amino]-2-oxoquinoxalin-1(2H)-yl]ethyl]acetamide; Homo sapiens, Rattus norvegicus [Koltun 2009a]
- N-[2-[3-methyl-2-oxo-7-[[3-(trifluoromethyl)benzyl]amino]quinoxalin-1(2H)-yl]ethyl]acetamide; Homo sapiens, Rattus norvegicus [Koltun 2009c]
- N-[2-[3-oxo-2-pyridin-3-yl-6-[[3-(trifluoromethyl)benzyl]amino]pyrido[2,3-b]pyrazin-4(3H)-yl]ethyl]acetamide; Homo sapiens, Rattus norvegicus [Koltun 2009a]
- N-[2-[3-tert-butyl-2-oxo-7-[[3-(trifluoromethyl)benzyl]amino]quinoxalin-1(2H)-yl]ethyl]-2-hydroxyacetamide; Homo sapiens, Rattus norvegicus [Koltun 2009c]
- N-[2-[6-(benzylamino)-2-(4-methoxyphenyl)-3-oxopyrido[2,3-b]pyrazin-4(3H)-yl]ethyl]acetamide; Homo sapiens, Rattus norvegicus [Koltun 2009a]
- N-[2-[6-[[2-fluoro-5-(trifluoromethyl)benzyl]amino]-2-(4-methoxyphenyl)-3-oxopyrido[2,3-b]pyrazin-4(3H)-yl]ethyl]acetamide; Homo sapiens, Rattus norvegicus [Koltun 2009a]
- N-[2-[6-[[3,5-bis(trifluoromethyl)benzyl]amino]-2-(4-methoxyphenyl)-3-oxopyrido[2,3-b]pyrazin-4(3H)-yl]ethyl]acetamide; Homo sapiens, Rattus norvegicus [Koltun 2009a]
- N-[2-[6-[[4-fluoro-3-(trifluoromethyl)benzyl]amino]-2-(4-methoxyphenyl)-3-oxopyrido[2,3-b]pyrazin-4(3H)-yl]ethyl]acetamide; Homo sapiens, Rattus norvegicus [Koltun 2009a]
- N-[2-[7-[[4-chloro-3-(trifluoromethyl)benzyl]amino]-3-(4-methoxyphenyl)-2-oxoquinoxalin-1(2H)-yl]ethyl]acetamide; Homo sapiens, Rattus norvegicus [Koltun 2009a, Koltun 2009c, Liu 2009]

References:
[Fulco 1964] Fulco, A.J.; Bloch, K. Cofactor requirements for the formation of DELTA9-unsaturated fatty acids in Mycobacterium phlei (1964), J. Biol. Chem., 239, 993-997.
[Oshino 1971] Oshino, N.; Imai, Y.; Sato, R. A function of cytochrome b5 in fatty acid desaturation by rat liver microsomes (1971), J. Biochem., 69, 155-167.
[Strittmatter 1974] Strittmatter, P.; Spatz, L.; Corcoran, D.; Rogers, M.J.; Setlow, B.; Redline, R. Purification and properties of rat liver microsomal stearyl coenzyme A desaturase (1974), Proc. Natl. Acad. Sci. USA, 71, 4565-4569.
[Joshi 1981] Joshi, V.C.; Prasad, M.R.; Sreekrishna, K. Terminal enzyme of stearoyl-CoA desaturation from chicken liver (1981), Methods Enzymol., 71, 252-258.
[Strittmatter 1978] Strittmatter, P.; Enoch, H.G. Purification of stearyl-CoA desaturase from liver (1978), Methods Enzymol., 52, 188-193.
[Foot 1983] Foot, M.; Jeffcoat, R.; Russell, N. Some properties, including the substrate in vivo, of the DELTA9-desaturase in Micrococcus cryophilus (1983), Biochem. J., 209, 345-353.
[Wilson 1978] Wilson, A.C.; Miller, R.W. Growth temperature-dependent stearoyl coenzyme A desaturase activity of Fusarium oxysporum microsomes (1978), Can. J. Biochem., 56, 1109-1114.
[Sreekrishna 1980] Sreekrishna, K.; Joshi, V.C. Inhibition of the microsomal stearoyl coenyme A desaturation by divalent copper and its chelates (1980), Biochim. Biophys. Acta, 619, 267-273.
[Jeffcoat 1977b] Jeffcoat, R. The physiological role and control of mammalian fatty acyl-coenzyme A desaturases (1977), Biochem. Soc. Trans., 5, 811-818.
[Prasad 1979] Prasad, M.R.; Joshi, V.C. Purification and properties of hen liver microsomal terminal enzyme involved in stearoyl coenzyme A desaturation and its quantitation in neonatal chicks (1979), J. Biol. Chem., 254, 6362-6369.
[Ghesquier 1983] Ghesquier, D.; Carreau, J.P.; Robert, J.C.; Abastado, M.; Cheret, A.M.; Lewin, M.J.M. Cytochrome b5-dependent DELTA9 desaturation of fatty acids in gastric microsomes (1983), Biochim. Biophys. Acta, 751, 349-354.
[McDonald 1973] McDonald, T.M.; Kinsella, J.E. Stearyl-CoA desaturase of bovine mammary microsomes (1973), Arch. Biochem. Biophys., 156, 223-231.
[Griffiths 1998] Griffiths, G.; Griffiths, W.T.; Stobart, A.K. DELTA-9 desaturase activity in developing cotyledons of sunflower (Helianthus annuus. L) (1998), Phytochemistry, 48, 261-267.
[Awad 2004b] Awad, A.C.; Shin, H.S.; Romsos, D.R.; Gray, J.I. Desaturation of myristoyl-CoA to myristoleoyl-CoA by hen liver microsomal DELTA9-desaturase (2004), J. Agric. Food Chem., 52, 4234-4239.
[Zhao 2007] Zhao, H.; Serby, M.D.; Smith, H.T.; Cao, N.; Suhar, T.S.; Surowy, T.K.; Camp, H.S.; Collins, C.A.; Sham, H.L.; Liu, G. Discovery of 1-(4-phenoxypiperidin-1-yl)-2-arylaminoethanone stearoyl-CoA desaturase 1 inhibitors (2007), Bioorg. Med. Chem. Lett., 17, 3388-3391.
[Xin 2008] Xin, Z.; Zhao, H.; Serby, M.D.; Liu, B.; Liu, M.; Szczepankiewicz, B.G.; Nelson, L.T.; Smith, H.T.; Suhar, T.S.; Janis, R.S.; Cao, N.; Camp, H.S.; Collins, C.A.; Sham, H.L.; Surowy, T.K.; Liu, G. Discovery of piperidine-aryl urea-based stearoyl-CoA desaturase 1 inhibitors (2008), Bioorg. Med. Chem. Lett., 18, 4298-4302.
[Yee 2008] Yee, J.K.; Mao, C.S.; Hummel, H.S.; Lim, S.; Sugano, S.; Rehan, V.K.; Xiao, G.; Lee, W.N. Compartmentalization of stearoyl-CoA desaturase enzyme-1 activity in HepG2 cells (2008), J. Lipid Res., 49, 2124-2134.
[Peter 2008] Peter, A.; Weigert, C.; Staiger, H.; Rittig, K.; Cegan, A.; Lutz, P.; Machicao, F.; Haering, H.U.; Schleicher, E. Induction of stearoyl-CoA desaturase protects human arterial endothelial cells against lipotoxicity (2008), Am. J. Physiol. Endocrinol. Metab., 295, E339-E349.
[Soulard 2008] Soulard, P.; McLaughlin, M.; Stevens, J.; Connolly, B.; Coli, R.; Wang, L.; Moore, J.; Kuo, M.S.; LaMarr, W.A.; Ozbal, C.C.; Bhat, B.G. Development of a high-throughput screening assay for stearoyl-CoA desaturase using rat liver microsomes, deuterium labeled stearoyl-CoA and mass spectrometry (2008), Anal. Chim. Acta, 627, 105-111.
[Koltun 2009a] Koltun, D.O.; Parkhill, E.Q.; Vasilevich, N.I.; Glushkov, A.I.; Zilbershtein, T.M.; Ivanov, A.V.; Cole, A.G.; Henderson, I.; Zautke, N.A.; Brunn, S.A.; Mollova, N.; Leung, K.; Chisholm, J.W.; Zablocki, J. Novel, potent, selective, and metabolically stable stearoyl-CoA desaturase (SCD) inhibitors (2009), Bioorg. Med. Chem. Lett., 19, 2048-2052.
[Koltun 2009b] Koltun, D.O.; Vasilevich, N.I.; Parkhill, E.Q.; Glushkov, A.I.; Zilbershtein, T.M.; Mayboroda, E.I.; Boze, M.A.; Cole, A.G.; Henderson, I.; Zautke, N.A.; Brunn, S.A.; Chu, N.; Hao, J.; Mollova, N.; Leung, K.; Chisholm, J.W.; Zablocki, J. Orally bioavailable, liver-selective stearoyl-CoA desaturase (SCD) inhibitors (2009), Bioorg. Med. Chem. Lett., 19, 3050-3053.
[Koltun 2009c] Koltun, D.O.; Zilbershtein, T.M.; Migulin, V.A.; Vasilevich, N.I.; Parkhill, E.Q.; Glushkov, A.I.; McGregor, M.J.; Brunn, S.A.; Chu, N.; Hao, J.; Mollova, N.; Leung, K.; Chisholm, J.W.; Zablocki, J. Potent, orally bioavailable, liver-selective stearoyl-CoA desaturase (SCD) inhibitors (2009), Bioorg. Med. Chem. Lett., 19, 4070-4074.
[Uto 2009a] Uto, Y.; Ogata, T.; Harada, J.; Kiyotsuka, Y.; Ueno, Y.; Miyazawa, Y.; Kurata, H.; Deguchi, T.; Watanabe, N.; Takagi, T.; Wakimoto, S.; Okuyama, R.; Abe, M.; Kurikawa, N.; Kawamura, S.; Yamato, M.; Osumi, J. Novel and potent inhibitors of stearoyl-CoA desaturase-1. Part I: Discovery of 3-(2-hydroxyethoxy)-4-methoxy-N-[5-(3-trifluoromethylbenzyl)thiazol-2-yl]benzamide (2009), Bioorg. Med. Chem. Lett., 19, 4151-4158.
[Uto 2009b] Uto, Y.; Ogata, T.; Kiyotsuka, Y.; Miyazawa, Y.; Ueno, Y.; Kurata, H.; Deguchi, T.; Yamada, M.; Watanabe, N.; Takagi, T.; Wakimoto, S.; Okuyama, R.; Konishi, M.; Kurikawa, N.; Kono, K.; Osumi, J. Novel and potent inhibitors of stearoyl-CoA desaturase-1. Part II: Identification of 4-ethylamino-3-(2-hydroxyethoxy)-N-[5-(3-trifluoromethylbenzyl)thiazol-2-yl]benzamide and its biological evaluation (2009), Bioorg. Med. Chem. Lett., 19, 4159-4166.
[Li 2009a] Li, C.S.; Belair, L.; Guay, J.; Murgasva, R.; Sturkenboom, W.; Ramtohul, Y.K.; Zhang, L.; Huang, Z. Thiazole analog as stearoyl-CoA desaturase 1 inhibitor (2009), Bioorg. Med. Chem. Lett., 19, 5214-5217.
[Uto 2010] Uto, Y.; Ogata, T.; Kiyotsuka, Y.; Ueno, Y.; Miyazawa, Y.; Kurata, H.; Deguchi, T.; Watanabe, N.; Konishi, M.; Okuyama, R.; Kurikawa, N.; Takagi, T.; Wakimoto, S.; Ohsumi, J. Novel benzoylpiperidine-based stearoyl-CoA desaturase-1 inhibitors: Identification of 6-[4-(2-methylbenzoyl)piperidin-1-yl]pyridazine-3-carboxylic acid (2-hydroxy-2-pyridin-3-ylethyl)amide and its plasma triglyceride-lowering effects in Zucker fatty rats (2010), Bioorg. Med. Chem. Lett., 20, 341-345.
[Issandou 2009] Issandou, M.; Bouillot, A.; Brusq, J.M.; Forest, M.C.; Grillot, D.; Guillard, R.; Martin, S.; Michiels, C.; Sulpice, T.; Daugan, A. Pharmacological inhibition of stearoyl-CoA desaturase 1 improves insulin sensitivity in insulin-resistant rat models (2009), Eur. J. Pharmacol., 618, 28-36.
[Dobrzyn 2008b] Dobrzyn, A.; Dobrzyn, P. Inhibition of stearoyI-CoA desaturase by cyclic amine derivatives (2008), Expert Opin. Ther. Pat., 18, 457-460.
[Liu 2009] Liu, G. Stearoyl-CoA desaturase inhibitors: update on patented compounds (2009), Expert Opin. Ther. Pat., 19, 1169-1191.
[Li 2009b] Li, Z.Z.; Berk, M.; McIntyre, T.M.; Feldstein, A.E. Hepatic lipid partitioning and liver damage in nonalcoholic fatty liver disease: role of stearoyl-CoA desaturase (2009), J. Biol. Chem., 284, 5637-5644.
[Gratraud 2009] Gratraud, P.; Huws, E.; Falkard, B.; Adjalley, S.; Fidock, D.A.; Berry, L.; Jacobs, W.R.; Baird, M.S.; Vial, H.; Kremer, L. Oleic acid biosynthesis in Plasmodium falciparum: Characterization of the stearoyl-CoA desaturase and investigation as a potential therapeutic target (2009), PLoS ONE, 4, e6889.
[Lausada 2009] Lausada, N.; de Gomez Dumm, I.N.; Raimondi, J.C.; de Alaniz, M.J. Effect of cyclosporine and sirolimus on fatty acid desaturase activities in cultured HEPG2 cells (2009), Transplant. Proc., 41, 1865-1870.
[Reh 2008] Reh, R.; Ozols, J.; Clement, B. Involvement of stearoyl-CoA desaturase in the reduction of amidoxime prodrugs (2008), Xenobiotica, 38, 1177-1190.
[Ramtohul 2010] Ramtohul, Y.K.; Black, C.; Chan, C.C.; Crane, S.; Guay, J.; Guiral, S.; Huang, Z.; Oballa, R.; Xu, L.J.; Zhang, L.; Li, C.S. SAR and optimization of thiazole analogs as potent stearoyl-CoA desaturase inhibitors (2010), Bioorg. Med. Chem. Lett., 20, 1593-1597.
[Isabel 2011] Isabel, E.; Powell, D.A.; Black, W.C.; Chan, C.C.; Crane, S.; Gordon, R.; Guay, J.; Guiral, S.; Huang, Z.; Robichaud, J.; Skorey, K.; Tawa, P.; Xu, L.; Zhang, L.; Oballa, R. Biological activity and preclinical efficacy of azetidinyl pyridazines as potent systemically-distributed stearoyl-CoA desaturase inhibitors (2011), Bioorg. Med. Chem. Lett., 21, 479-483.
[Su 2010] Su, C.; Gullberg, H.; Simko, H.; Luthman, M.; Edlund, P.O.; Lundbaeck, T. A novel assay of cellular stearoyl-CoA desaturase activity of primary rat hepatocytes by HPLC (2010), J. Chromatogr. B, 878, 2427-2432.
[Alloatti 2011] Alloatti, A.; Gupta, S.; Gualdron-Lopez, M.; Nguewa, P.A.; Altabe, S.G.; Deumer, G.; Wallemacq, P.; Michels, P.A.; Uttaro, A.D. Stearoyl-CoA desaturase is an essential enzyme for the parasitic protist Trypanosoma brucei (2011), Biochem. Biophys. Res. Commun., 412, 286-290.
[Ramtohul 2011] Ramtohul, Y.K.; Powell, D.; Leclerc, J.P.; Leger, S.; Oballa, R.; Black, C.; Isabel, E.; Li, C.S.; Crane, S.; Robichaud, J.; Guay, J.; Guiral, S.; Zhang, L.; Huang, Z. Bicyclic heteroaryl inhibitors of stearoyl-CoA desaturase: from systemic to liver-targeting inhibitors (2011), Bioorg. Med. Chem. Lett., 21, 5692-5696.
[Matter 2013] Matter, H.; Zoller, G.; Herling, A.W.; Sanchez-Arias, J.A.; Philippo, C.; Namane, C.; Kohlmann, M.; Pfenninger, A.; Voss, M.D. Benzimidazole-carboxamides as potent and bioavailable stearoyl-CoA desaturase (SCD1) inhibitors from ligand-based virtual screening and chemical optimization (2013), Bioorg. Med. Chem. Lett., 23, 1817-1822.
[Yang 2013] Yang, S.M.; Tang, Y.; Zhang, R.; Lu, H.; Kuo, G.H.; Gaul, M.D.; Li, Y.; Ho, G.; Conway, J.G.; Liang, Y.; Lenhard, J.M.; Demarest, K.T.; Murray, W.V. 4-Bicyclic heteroaryl-piperidine derivatives as potent, orally bioavailable stearoyl-CoA desaturase-1 (SCD1) inhibitors. Part 1: urea-based analogs (2013), Bioorg. Med. Chem. Lett., 23, 6773-6776.
[Yang 2014] Yang, S.M.; Tang, Y.; Rano, T.; Lu, H.; Kuo, G.H.; Gaul, M.D.; Li, Y.; Ho, G.; Lang, W.; Conway, J.G.; Liang, Y.; Lenhard, J.M.; Demarest, K.T.; Murray, W.V. 4-Bicyclic heteroaryl-piperidine derivatives as potent, orally bioavailable stearoyl-CoA desaturase-1 (SCD1) inhibitors: Part 2. Pyridazine-based analogs (2014), Bioorg. Med. Chem. Lett., 24, 1437-1441.
[Nashed 2012] Nashed, M.; Chisholm, J.W.; Igal, R.A. Stearoyl-CoA desaturase activity modulates the activation of epidermal growth factor receptor in human lung cancer cells (2012), Exp. Biol. Med. (Maywood), 237, 1007-1017.
[Takahashi 2013] Takahashi, H.; Nakayama, R.; Hayashi, S.; Nemoto, T.; Murase, Y.; Nomura, K.; Takahashi, T.; Kubo, K.; Marui, S.; Yasuhara, K.; Nakamura, T.; Sueo, T.; Takahashi, A.; Tsutsumiuchi, K.; Ohta, T.; Kawai, A.; Sugita, S.; Yamamoto, S.; Kobayashi, T.; Honda, H.; Yoshida, T.; Hasegawa, T. Macrophage migration inhibitory factor and stearoyl-CoA desaturase 1: potential prognostic markers for soft tissue sarcomas based on bioinformatics analyses (2013), PLoS ONE, 8, e78250.
[Sun 2015] Sun, S.; Zhang, Z.; Pokrovskaia, N.; Chowdhury, S.; Jia, Q.; Chang, E.; Khakh, K.; Kwan, R.; McLaren, D.G.; Radomski, C.C.; Ratkay, L.G.; Fu, J.; Dales, N.A.; Winther, M.D. Discovery of triazolone derivatives as novel, potent stearoyl-CoA desaturase-1 (SCD1) inhibitors (2015), Bioorg. Med. Chem., 23, 455-465 .
[Ma 2017] Ma, M.K.F.; Lau, E.Y.T.; Leung, D.H.W.; Lo, J.; Ho, N.P.Y.; Cheng, L.K.W.; Ma, S.; Lin, C.H.; Copland, J.A.; Ding, J.; Lo, R.C.L.; Ng, I.O.L.; Lee, T.K.W. Stearoyl-CoA desaturase regulates sorafenib resistance via modulation of ER stress-induced differentiation (2017), J. Hepatol., 67, 979-990 .
[Poliakov 2017] Poliakov, E.; Samuel, W.; Duncan, T.; Gutierrez, D.B.; Mata, N.L.; Redmond, T.M. Inhibitory effects of fenretinide metabolites N-[4-methoxyphenyl]retinamide (MPR) and 4-oxo-N-(4-hydroxyphenyl)retinamide (3-keto-HPR) on fenretinide molecular targets beta-carotene oxygenase 1, stearoyl-CoA desaturase 1 and dihydroceramide DELTA4-desaturase 1 (2017), PLoS ONE, 12, e0176487 .
[Lyn 2014] Lyn, R.K.; Singaravelu, R.; Kargman, S.; OHara, S.; Chan, H.; Oballa, R.; Huang, Z.; Jones, D.M.; Ridsdale, A.; Russell, R.S.; Partridge, A.W.; Pezacki, J.P. Stearoyl-CoA desaturase inhibition blocks formation of hepatitis C virus-induced specialized membranes (2014), Sci. Rep., 4, 4549 .
[Chen 2016] Chen, L.; Ren, J.; Yang, L.; Li, Y.; Fu, J.; Li, Y.; Tian, Y.; Qiu, F.; Liu, Z.; Qiu, Y. Stearoyl-CoA desaturase-1 mediated cell apoptosis in colorectal cancer by promoting ceramide synthesis (2016), Sci. Rep., 6, 19665 .